Organism: Enterobacter sp. 638
Source: RegPrecise 3
Regulator type: Transcription factor
Regulation mode: repressor
Size: 2 genes in 1 operons
Method: comparative genomics reconstruction; positions are relative to the first gene's start codon

Regulated operons:
Operon rafA-rafY
  Sites: AATCCGAAACGTTTGGGTTG at -75 (score 6.1); TATCCGAAACGTTTCGGATC at -54 (score 6.4)
  rafA (Ent638_4077): Alpha-galactosidase (EC 3.2.1.22)
  rafY (Ent638_4076): Raffinose permease

Regulon: RafR regulon
Biological process: Raffinose utilization
Effector: Raffinose
Regulator family: LacI
Regulator locus tag: Ent638_4078
Regulog: RafR - Enterobacteriales
